23S rRNA (guanosine2251-2'-O)-methyltransferase
KEGG ortholog K03218
Symbol: rlmB
EC: 2.1.1.185

Functional classification:
  KEGG Orthology (KO) > Brite Hierarchies > Protein families: genetic information processing > Ribosome biogenesis
  Enzymes > 2. Transferases > 2.1  Transferring one-carbon groups > 2.1.1  Methyltransferases > 2.1.1.185  23S rRNA (guanosine2251-2'-O)-methyltransferase
  Ribosome biogenesis > Prokaryotic type > rRNA modification factors > 23S rRNA modification factors

Genes in model organisms:
  Escherichia coli K-12 MG1655: rlmB
  Bacillus subtilis subsp. subtilis 168: rlmB
  Mycobacterium tuberculosis H37Rv: Rv3579c
  Pseudomonas aeruginosa PAO1: PA4936
  Synechocystis sp. PCC 6803: slr0955

Cross-references:
  COG: COG0566
  GO: 0070039

References:
  Lovgren JM and Wikstrom PM. The rlmB gene is essential for formation of Gm2251 in 23S rRNA but not for ribosome maturation in Escherichia coli. J Bacteriol 183:6957-60 (2001) PMID:11698387
